(Gal)1 (GlcNAc)5 (Man)5 (Asn)1
KEGG glycan G10709

[Properties]
Mass: 1988.8 (Asn)
Composition: (Gal)1 (GlcNAc)5 (Man)5 (Asn)1
